Organism: Homo sapiens
Source: miRTarBase
Content: experimentally tested microRNA to target interactions; genes are those of the organism named

Weak evidence from HITS-CLIP, PMID 19536157 (7):
IGF2R KLHL26 YTHDC1 SLC2A11 LRPAP1 TIMCC SOX1

Weak evidence from HITS-CLIP, PMID 21572407 (1):
RPP14

Weak evidence from HITS-CLIP, PMID 23313552 (6):
ADAM17, HNRNPA1, HNRNPA1L2, NR2F6, VBP1, ZNF737

Weak evidence from HITS-CLIP, PMID 23824327 (9):
HNRNPK TPI1 FOXP1 ING5 ZNF561 PHF8 MYO5A RPP38-DT LILRA2

Weak evidence from HITS-CLIP, PMID 27418678 (2):
EI24, MTHFD1

Weak evidence from PAR-CLIP, PMID 20371350 (5):
CCNT1 CKAP2 INSIG1 MYLIP NUS1

Weak evidence from PAR-CLIP, PMID 21572407 (8):
ITGA2 NXPE3 ZIC5 HSBP1 YAF2 FEM1A PUM2 ABL2

Weak evidence from PAR-CLIP, PMID 22012620 (7):
- ARL10 (ARF like GTPase 10)
- CLCC1 (chloride channel CLIC like 1)
- ERN1 (endoplasmic reticulum to nucleus signaling 1)
- HES2 (hes family bHLH transcription factor 2)
- ICOSLG (inducible T cell costimulator ligand)
- KMT5A (lysine methyltransferase 5A)
- TRIM72 (tripartite motif containing 72)

Weak evidence from PAR-CLIP, PMID 22100165 (1):
SPTY2D1

Weak evidence from PAR-CLIP, PMID 23446348 (1):
MARCHF9

Weak evidence from PAR-CLIP, PMID 23592263 (3):
NUFIP2 RSRC2 SNRPD3

Weak evidence from PAR-CLIP, PMID 26701625 (5):
CDR2L, LMNB2, MRPL44, TMEM167A, WBP11

Weak evidence from PAR-CLIP, PMID 27292025 (4):
- CLPB (ClpB family mitochondrial disaggregase)
- NUP155 (nucleoporin 155)
- PCF11 (PCF11 cleavage and polyadenylation factor subunit)
- SLC2A5 (solute carrier family 2 member 5)

microRNA: hsa-miR-649
